Relations of Homo sapiens FARSA-AS1 in Comparative Toxicogenomics Database, through Pathway Commons

FARSA-AS1 is affected by cadmium atom [PMID 36602393].